kdm4c (ZFIN:ZDB-GENE-070209-38)
Organism: Danio rerio
Type: Gene Ontology causal activity model

Annotated activities:
- kdm4c acts causally upstream of or within blood vessel morphogenesis [mutant phenotype: PMID 26120059]